Text mining of the figure suggests these Homo sapiens genes: NLRP3, AIM2, IL1B

Caption: Cytosolic DNA of microbial or self-origin is a potent trigger of type I IFN production via STING-TBK1-IRF3 axis, as well as other proinflammatory genes (e.g. TNFα and IL-6) by engaging NF-κB signaling. Distinct cytosolic DNA sensors along with their select activating conditions are shown, which are discussed in detail in text. The DNA-induced signaling pathway converges on the adaptor STING and the kinase TBK1, which phosphorylates IRF3 to mediate downstream signaling events leading to transcriptional induction of inflammatory genes. Beyond cytosolic DNA, bacterial small molecules, c-di-AMP and c-di-GMP acts as a potent stimulator of type I IFN a response by engaging STING either as a direct sensor or co-activator (discussed in text). Host cells employ distinct nucleases to eliminate both self and non-self DNA from extracellular space (DNase I), phago-lysosomes (DNase II) and cytosol (DNase III; Trex1) to avoid deleterious effects of excess DNA-induced immune responses.
Paper: Molecular Basis of DNA Recognition in the Immune System. Maninjay K. Atianand, et al. J Immunol. ;190(5):1911-1918. PMC3660856, Figure 3
Pathway figure: Molecular Basis of DNA Recognition in the Immune System
